Oxaliplatin (part 6 of 10)
Rattus norvegicus, Comparative Toxicogenomics Database, MeSH D000077150

- [Oxaliplatin co-treated with Topotecan] results in decreased expression of MAP4K5 mRNA (PMID 25729387)
- bilobalide inhibits the reaction [Oxaliplatin promotes the reaction [Morphine results in increased phosphorylation of MAPK1 protein]] (PMID 32319158)
- Oxaliplatin affects the phosphorylation of and results in decreased expression of MAPK1 protein (PMID 19428505)
- [Oxaliplatin co-treated with Topotecan] results in decreased expression of MAPK1 mRNA (PMID 25729387)
- Oxaliplatin promotes the reaction [Morphine results in increased phosphorylation of MAPK1 protein] (PMID 32319158)
- RAF1 protein affects the reaction [Oxaliplatin results in increased phosphorylation of MAPK1 protein] (PMID 37453670)
- [U 0126 co-treated with Oxaliplatin] results in decreased phosphorylation of MAPK1 protein (PMID 19428505)
- U 0126 inhibits the reaction [Oxaliplatin results in increased phosphorylation of MAPK1 protein] (PMID 37453670)
- Lycopene inhibits the reaction [Oxaliplatin results in increased expression of MAPK14 protein] (PMID 32544411)
- bilobalide inhibits the reaction [Oxaliplatin promotes the reaction [Morphine results in increased phosphorylation of MAPK3 protein]] (PMID 32319158)
- Oxaliplatin affects the phosphorylation of and results in decreased expression of MAPK3 protein (PMID 19428505)
- [Oxaliplatin co-treated with SB 203580] results in decreased phosphorylation of MAPK3 protein (PMID 19428505)
- Oxaliplatin promotes the reaction [Morphine results in increased phosphorylation of MAPK3 protein] (PMID 32319158)
- RAF1 protein affects the reaction [Oxaliplatin results in increased phosphorylation of MAPK3 protein] (PMID 37453670)
- [U 0126 co-treated with Oxaliplatin] results in decreased phosphorylation of MAPK3 protein (PMID 19428505)
- U 0126 inhibits the reaction [Oxaliplatin results in increased phosphorylation of MAPK3 protein] (PMID 37453670)
- [Oxaliplatin co-treated with Topotecan] results in decreased expression of MAPKAP1 mRNA (PMID 25729387)
- [Oxaliplatin co-treated with Topotecan] results in decreased expression of MAPT mRNA (PMID 25729387)
- [Oxaliplatin co-treated with Topotecan] results in decreased expression of MARCHF3 mRNA (PMID 25729387)
- [Oxaliplatin co-treated with Topotecan] results in decreased expression of MARCHF5 mRNA (PMID 25729387)
- [Oxaliplatin co-treated with Topotecan] results in decreased expression of MARCHF8 mRNA (PMID 25729387)
- [Oxaliplatin co-treated with Topotecan] results in increased expression of MARCKS mRNA (PMID 25729387)
- [Oxaliplatin co-treated with Topotecan] results in decreased expression of MARK3 mRNA (PMID 25729387)
- [Oxaliplatin co-treated with Topotecan] results in increased expression of MATN3 mRNA (PMID 25729387)
- [Oxaliplatin co-treated with Topotecan] results in decreased expression of MBNL2 mRNA (PMID 25729387)
- [Oxaliplatin co-treated with Topotecan] results in decreased expression of MBNL3 mRNA (PMID 25729387)
- [Oxaliplatin co-treated with Topotecan] results in increased expression of MCAM mRNA (PMID 25729387)
- [Oxaliplatin co-treated with Topotecan] results in decreased expression of MCM10 mRNA (PMID 25729387)
- [Oxaliplatin co-treated with Topotecan] results in decreased expression of MCM2 mRNA (PMID 25729387)
- [Oxaliplatin co-treated with Topotecan] results in decreased expression of MCM3 mRNA (PMID 25729387)
- [Oxaliplatin co-treated with Topotecan] results in decreased expression of MCM4 mRNA (PMID 25729387)
- [Oxaliplatin co-treated with Topotecan] results in decreased expression of MCM5 mRNA (PMID 25729387)
- [Oxaliplatin co-treated with Topotecan] results in decreased expression of MCM6 mRNA (PMID 25729387)
- [Oxaliplatin co-treated with Topotecan] results in decreased expression of MCM7 mRNA (PMID 25729387)
- [Oxaliplatin co-treated with Topotecan] results in decreased expression of MCM8 mRNA (PMID 25729387)
- [Oxaliplatin co-treated with Topotecan] results in decreased expression of MCPT10 mRNA (PMID 25729387)
- [Oxaliplatin co-treated with Topotecan] results in decreased expression of MCPT8 mRNA (PMID 25729387)
- [Oxaliplatin co-treated with Topotecan] results in decreased expression of MCPT9 mRNA (PMID 25729387)
- [Oxaliplatin co-treated with Topotecan] results in decreased expression of MCRIP2 mRNA (PMID 25729387)
- [Oxaliplatin co-treated with Topotecan] results in decreased expression of MDC1 mRNA (PMID 25729387)
- [Oxaliplatin co-treated with Topotecan] results in increased expression of MDFIC mRNA (PMID 25729387)
- [Oxaliplatin co-treated with Topotecan] results in increased expression of MDK mRNA (PMID 25729387)
- [Oxaliplatin co-treated with Topotecan] results in decreased expression of MDM1 mRNA (PMID 25729387)
- [Oxaliplatin co-treated with Topotecan] results in increased expression of MDM2 mRNA (PMID 25729387)
- [Oxaliplatin co-treated with Topotecan] results in decreased expression of MECR mRNA (PMID 25729387)
- [Oxaliplatin co-treated with Topotecan] results in decreased expression of MED13L mRNA (PMID 25729387)
- [Oxaliplatin co-treated with Topotecan] results in decreased expression of MED27 mRNA (PMID 25729387)
- [Oxaliplatin co-treated with Topotecan] results in decreased expression of MEF2C mRNA (PMID 25729387)
- [Oxaliplatin co-treated with Topotecan] results in decreased expression of MEIS1 mRNA (PMID 25729387)
- [Oxaliplatin co-treated with Topotecan] results in decreased expression of MELK mRNA (PMID 25729387)
- [Oxaliplatin co-treated with Topotecan] results in increased expression of MEPE mRNA (PMID 25729387)
- [Oxaliplatin co-treated with Topotecan] results in decreased expression of MERTK mRNA (PMID 25729387)
- [Oxaliplatin co-treated with Topotecan] results in decreased expression of METAP2 mRNA (PMID 25729387)
- [Oxaliplatin co-treated with Topotecan] results in decreased expression of METRN mRNA (PMID 25729387)
- [Oxaliplatin co-treated with Topotecan] results in increased expression of METRNL mRNA (PMID 25729387)
- [Oxaliplatin co-treated with Topotecan] results in decreased expression of METTL5 mRNA (PMID 25729387)
- [Oxaliplatin co-treated with Topotecan] results in increased expression of MFAP5 mRNA (PMID 25729387)
- [Oxaliplatin co-treated with Topotecan] results in decreased expression of MGLL mRNA (PMID 25729387)
- [Oxaliplatin co-treated with Topotecan] results in increased expression of MGMT mRNA (PMID 25729387)
- [Oxaliplatin co-treated with Topotecan] results in increased expression of MGP mRNA (PMID 25729387)
- [Oxaliplatin co-treated with Topotecan] results in decreased expression of MGST3 mRNA (PMID 25729387)
- [Oxaliplatin co-treated with Topotecan] results in decreased expression of MIA2 mRNA (PMID 25729387)
- [Oxaliplatin co-treated with Topotecan] results in increased expression of MID1 mRNA (PMID 25729387)
- [Oxaliplatin co-treated with Topotecan] results in decreased expression of MIER1 mRNA (PMID 25729387)
- [Oxaliplatin co-treated with Topotecan] results in decreased expression of MINPP1 mRNA (PMID 25729387)
- [Oxaliplatin co-treated with Topotecan] results in decreased expression of MIOS mRNA (PMID 25729387)
- [Oxaliplatin co-treated with Topotecan] results in decreased expression of MIS12 mRNA (PMID 25729387)
- [Oxaliplatin co-treated with Topotecan] results in decreased expression of MIS18A mRNA (PMID 25729387)
- [Oxaliplatin co-treated with Topotecan] results in decreased expression of MKI67 mRNA (PMID 25729387)
- [Oxaliplatin co-treated with Topotecan] results in decreased expression of MKLN1 mRNA (PMID 25729387)
- [Oxaliplatin co-treated with Topotecan] results in decreased expression of MLF1 mRNA (PMID 25729387)
- [Oxaliplatin co-treated with Topotecan] results in decreased expression of MLLT10 mRNA (PMID 25729387)
- [Oxaliplatin co-treated with Topotecan] results in decreased expression of MLLT3 mRNA (PMID 25729387)
- [Oxaliplatin co-treated with Topotecan] results in increased expression of MLLT6 mRNA (PMID 25729387)
- [Oxaliplatin co-treated with Topotecan] results in decreased expression of MMADHC mRNA (PMID 25729387)
- [Oxaliplatin co-treated with Topotecan] results in increased expression of MME mRNA (PMID 25729387)
- [Oxaliplatin co-treated with Topotecan] results in increased expression of MMGT2 mRNA (PMID 25729387)
- [Oxaliplatin co-treated with Topotecan] results in increased expression of MMP12 mRNA (PMID 25729387)
- [Oxaliplatin co-treated with Topotecan] results in increased expression of MMP13 mRNA (PMID 25729387)
- [Oxaliplatin co-treated with Topotecan] results in increased expression of MMP14 mRNA (PMID 25729387)
- [Oxaliplatin co-treated with Topotecan] results in increased expression of MMP2 mRNA (PMID 25729387)
- [Oxaliplatin co-treated with Topotecan] results in increased expression of MMP23 mRNA (PMID 25729387)
- [Oxaliplatin co-treated with Topotecan] results in increased expression of MMP9 mRNA (PMID 25729387)
- [Oxaliplatin co-treated with Topotecan] results in increased expression of MMRN2 mRNA (PMID 25729387)
- [Oxaliplatin co-treated with Topotecan] results in decreased expression of MMS22L mRNA (PMID 25729387)
- [Oxaliplatin co-treated with Topotecan] results in decreased expression of MNAT1 mRNA (PMID 25729387)
- [Oxaliplatin co-treated with Topotecan] results in decreased expression of MND1 mRNA (PMID 25729387)
- [Oxaliplatin co-treated with Topotecan] results in decreased expression of MNDA mRNA (PMID 25729387)
- [Oxaliplatin co-treated with Topotecan] results in increased expression of MORC4 mRNA (PMID 25729387)
- [Oxaliplatin co-treated with Topotecan] results in increased expression of MOV10 mRNA (PMID 25729387)
- [Oxaliplatin co-treated with Topotecan] results in increased expression of MPDZ mRNA (PMID 25729387)
- [Oxaliplatin co-treated with Topotecan] results in decreased expression of MPST mRNA (PMID 25729387)
- [Oxaliplatin co-treated with Topotecan] results in increased expression of MPZL1 mRNA (PMID 25729387)
- [Oxaliplatin co-treated with Topotecan] results in increased expression of MPZL2 mRNA (PMID 25729387)
- [Oxaliplatin co-treated with Topotecan] results in increased expression of MRC1 mRNA (PMID 25729387)
- [Oxaliplatin co-treated with Topotecan] results in decreased expression of MRE11A mRNA (PMID 25729387)
- [Oxaliplatin co-treated with Topotecan] results in decreased expression of MRPL22 mRNA (PMID 25729387)
- [Oxaliplatin co-treated with Topotecan] results in decreased expression of MRPL30 mRNA (PMID 25729387)
- [Oxaliplatin co-treated with Topotecan] results in decreased expression of MRPL33 mRNA (PMID 25729387)
- [Oxaliplatin co-treated with Topotecan] results in decreased expression of MRPL35 mRNA (PMID 25729387)
- [Oxaliplatin co-treated with Topotecan] results in decreased expression of MRPL48 mRNA (PMID 25729387)
- [Oxaliplatin co-treated with Topotecan] results in decreased expression of MRPL49 mRNA (PMID 25729387)
- [Oxaliplatin co-treated with Topotecan] results in decreased expression of MRPL50 mRNA (PMID 25729387)
- [Oxaliplatin co-treated with Topotecan] results in decreased expression of MRPL51 mRNA (PMID 25729387)
- [Oxaliplatin co-treated with Topotecan] results in decreased expression of MRPS15 mRNA (PMID 25729387)
- [Oxaliplatin co-treated with Topotecan] results in decreased expression of MRPS18C mRNA (PMID 25729387)
- [Oxaliplatin co-treated with Topotecan] results in decreased expression of MRPS21 mRNA (PMID 25729387)
- [Oxaliplatin co-treated with Topotecan] results in decreased expression of MRPS27 mRNA (PMID 25729387)
- [Oxaliplatin co-treated with Topotecan] results in decreased expression of MRPS28 mRNA (PMID 25729387)
- [Oxaliplatin co-treated with Topotecan] results in decreased expression of MRPS31 mRNA (PMID 25729387)
- [Oxaliplatin co-treated with Topotecan] results in decreased expression of MRPS35 mRNA (PMID 25729387)
- [Oxaliplatin co-treated with Topotecan] results in increased expression of MRPS6 mRNA (PMID 25729387)
- [Oxaliplatin co-treated with Topotecan] results in decreased expression of MRPS9 mRNA (PMID 25729387)
- [Oxaliplatin co-treated with Topotecan] results in decreased expression of MRS2 mRNA (PMID 25729387)
- [Oxaliplatin co-treated with Topotecan] affects the expression of MS4A1 mRNA (PMID 25729387)
- [Oxaliplatin co-treated with Topotecan] results in decreased expression of MS4A6A mRNA (PMID 25729387)
- [Oxaliplatin co-treated with Topotecan] results in increased expression of MS4A7 mRNA (PMID 25729387)
- [Oxaliplatin co-treated with Topotecan] results in decreased expression of MSH2 mRNA (PMID 25729387)
- [Oxaliplatin co-treated with Topotecan] results in decreased expression of MSH3 mRNA (PMID 25729387)
- [Oxaliplatin co-treated with Topotecan] results in decreased expression of MSI2 mRNA (PMID 25729387)
- [Oxaliplatin co-treated with Topotecan] results in decreased expression of MSRA mRNA (PMID 25729387)
- [Oxaliplatin co-treated with Topotecan] results in decreased expression of MT1A mRNA (PMID 25729387)
- [Oxaliplatin co-treated with Topotecan] results in increased expression of MT2A mRNA (PMID 25729387)
- [Oxaliplatin co-treated with Topotecan] results in decreased expression of MTAP mRNA (PMID 25729387)
- [Oxaliplatin co-treated with Topotecan] results in increased expression of MTARC1 mRNA (PMID 25729387)
- [Oxaliplatin co-treated with Topotecan] results in decreased expression of MTCH2 mRNA (PMID 25729387)
- [Oxaliplatin co-treated with Topotecan] results in decreased expression of MTERF3 mRNA (PMID 25729387)
- [Oxaliplatin co-treated with Topotecan] results in decreased expression of MTF2 mRNA (PMID 25729387)
- [Oxaliplatin co-treated with Topotecan] results in decreased expression of MTFR1 mRNA (PMID 25729387)
- [Oxaliplatin co-treated with Topotecan] results in decreased expression of MTHFD1 mRNA (PMID 25729387)
- [Oxaliplatin co-treated with Topotecan] results in decreased expression of MTHFD1L mRNA (PMID 25729387)
- [Oxaliplatin co-treated with Topotecan] results in decreased expression of MTHFS mRNA (PMID 25729387)
- [Oxaliplatin co-treated with Topotecan] results in decreased expression of MTOR mRNA (PMID 25729387)
- [Oxaliplatin co-treated with Topotecan] results in decreased expression of MTSS1 mRNA (PMID 25729387)
- [Oxaliplatin co-treated with Topotecan] results in decreased expression of MTUS1 mRNA (PMID 25729387)
- [Oxaliplatin co-treated with Topotecan] results in decreased expression of MTX2 mRNA (PMID 25729387)
- [Oxaliplatin co-treated with Topotecan] results in increased expression of MX1 mRNA (PMID 25729387)
- [Oxaliplatin co-treated with Topotecan] results in increased expression of MX2 mRNA (PMID 25729387)
- [Oxaliplatin co-treated with Topotecan] results in decreased expression of MXD3 mRNA (PMID 25729387)
- [Oxaliplatin co-treated with Topotecan] results in increased expression of MXRA8 mRNA (PMID 25729387)
- [Oxaliplatin co-treated with Topotecan] results in increased expression of MYADM mRNA (PMID 25729387)
- [Oxaliplatin co-treated with Topotecan] results in decreased expression of MYBL2 mRNA (PMID 25729387)
- [Oxaliplatin co-treated with Topotecan] results in decreased expression of MYCBP2 mRNA (PMID 25729387)
- [Oxaliplatin co-treated with Topotecan] results in increased expression of MYCT1 mRNA (PMID 25729387)
- [Oxaliplatin co-treated with Topotecan] results in decreased expression of MYH10 mRNA (PMID 25729387)
- [Oxaliplatin co-treated with Topotecan] results in increased expression of MYL9 mRNA (PMID 25729387)
- [Oxaliplatin co-treated with Topotecan] results in increased expression of MYLK mRNA (PMID 25729387)
- [Oxaliplatin co-treated with Topotecan] results in decreased expression of MYLK2 mRNA (PMID 25729387)
- [Oxaliplatin co-treated with Topotecan] results in increased expression of MYO1B mRNA (PMID 25729387)
- [Oxaliplatin co-treated with Topotecan] results in decreased expression of MYO1D mRNA (PMID 25729387)
- [Oxaliplatin co-treated with Topotecan] results in decreased expression of MYO5C mRNA (PMID 25729387)
- [Oxaliplatin co-treated with Topotecan] results in decreased expression of MYZAP mRNA (PMID 25729387)
- [Oxaliplatin co-treated with Topotecan] results in decreased expression of MZT1 mRNA (PMID 25729387)
- [Oxaliplatin co-treated with Topotecan] results in decreased expression of NAA10 mRNA (PMID 25729387)
- [Oxaliplatin co-treated with Topotecan] results in decreased expression of NAA15 mRNA (PMID 25729387)
- [Oxaliplatin co-treated with Topotecan] results in decreased expression of NAA40 mRNA (PMID 25729387)
- [Oxaliplatin co-treated with Topotecan] results in increased expression of NABP1 mRNA (PMID 25729387)
- [Oxaliplatin co-treated with Topotecan] results in increased expression of NACC2 mRNA (PMID 25729387)
- [Oxaliplatin co-treated with Topotecan] results in decreased expression of NAGS mRNA (PMID 25729387)
- [Oxaliplatin co-treated with Topotecan] results in decreased expression of NANP mRNA (PMID 25729387)
- [Oxaliplatin co-treated with Topotecan] results in decreased expression of NAPRT mRNA (PMID 25729387)
- [Oxaliplatin co-treated with Topotecan] results in decreased expression of NARF mRNA (PMID 25729387)
- [Oxaliplatin co-treated with Topotecan] results in decreased expression of NARS1 mRNA (PMID 25729387)
- [Oxaliplatin co-treated with Topotecan] results in decreased expression of NASP mRNA (PMID 25729387)
- [Oxaliplatin co-treated with Topotecan] results in decreased expression of NATD1 mRNA (PMID 25729387)
- [Oxaliplatin co-treated with Topotecan] results in increased expression of NBEAL2 mRNA (PMID 25729387)
- [Oxaliplatin co-treated with Topotecan] results in decreased expression of NBN mRNA (PMID 25729387)
- [Oxaliplatin co-treated with Topotecan] results in decreased expression of NCAPD2 mRNA (PMID 25729387)
- [Oxaliplatin co-treated with Topotecan] results in decreased expression of NCAPD3 mRNA (PMID 25729387)
- [Oxaliplatin co-treated with Topotecan] results in decreased expression of NCAPG2 mRNA (PMID 25729387)
- [Oxaliplatin co-treated with Topotecan] results in decreased expression of NCAPH mRNA (PMID 25729387)
- [Oxaliplatin co-treated with Topotecan] results in decreased expression of NCAPH2 mRNA (PMID 25729387)
- [Oxaliplatin co-treated with Topotecan] results in decreased expression of NCBP1 mRNA (PMID 25729387)
- [Oxaliplatin co-treated with Topotecan] results in increased expression of NCK2 mRNA (PMID 25729387)
- [Oxaliplatin co-treated with Topotecan] results in decreased expression of NCOA1 mRNA (PMID 25729387)
- [Oxaliplatin co-treated with Topotecan] results in decreased expression of NCOA3 mRNA (PMID 25729387)
- [Oxaliplatin co-treated with Topotecan] results in decreased expression of NCOA6 mRNA (PMID 25729387)
- [Oxaliplatin co-treated with Topotecan] results in decreased expression of NCOR1 mRNA (PMID 25729387)
- [Oxaliplatin co-treated with Topotecan] results in increased expression of NCR1 mRNA (PMID 25729387)
- [Oxaliplatin co-treated with Topotecan] results in decreased expression of NDC80 mRNA (PMID 25729387)
- [Oxaliplatin co-treated with Topotecan] results in decreased expression of NDE1 mRNA (PMID 25729387)
- [Oxaliplatin co-treated with Topotecan] results in increased expression of NDN mRNA (PMID 25729387)
- [Oxaliplatin co-treated with Topotecan] results in increased expression of NDNF mRNA (PMID 25729387)
- [Oxaliplatin co-treated with Topotecan] results in increased expression of NDRG2 mRNA (PMID 25729387)
- [Oxaliplatin co-treated with Topotecan] results in decreased expression of NDUFS1 mRNA (PMID 25729387)
- [Oxaliplatin co-treated with Topotecan] results in decreased expression of NDUFS6 mRNA (PMID 25729387)
- [Oxaliplatin co-treated with Topotecan] results in increased expression of NECTIN2 mRNA (PMID 25729387)
- [Oxaliplatin co-treated with Topotecan] results in increased expression of NECTIN3 mRNA (PMID 25729387)
- [Oxaliplatin co-treated with Topotecan] results in decreased expression of NEDD1 mRNA (PMID 25729387)
- [Oxaliplatin co-treated with Topotecan] results in decreased expression of NEDD4L mRNA (PMID 25729387)
- [Oxaliplatin co-treated with Topotecan] results in decreased expression of NEDD9 mRNA (PMID 25729387)
- [Oxaliplatin co-treated with Topotecan] results in increased expression of NEIL1 mRNA (PMID 25729387)
- [Oxaliplatin co-treated with Topotecan] results in decreased expression of NEK1 mRNA (PMID 25729387)
- [Oxaliplatin co-treated with Topotecan] results in increased expression of NEK6 mRNA (PMID 25729387)
- [Oxaliplatin co-treated with Topotecan] results in increased expression of NEO1 mRNA (PMID 25729387)
- [Oxaliplatin co-treated with Topotecan] results in decreased expression of NET1 mRNA (PMID 25729387)
- [Oxaliplatin co-treated with Topotecan] results in increased expression of NEURL3 mRNA (PMID 25729387)
- [Oxaliplatin co-treated with Topotecan] results in increased expression of NFAT5 mRNA (PMID 25729387)
- [Oxaliplatin co-treated with Topotecan] results in decreased expression of NFATC1 mRNA (PMID 25729387)
- naringin inhibits the reaction [Oxaliplatin results in decreased expression of NFE2L2 mRNA] (PMID 38037725)
- Plant Extracts inhibits the reaction [Oxaliplatin results in increased expression of NFE2L2 mRNA] (PMID 30254294)
- Plant Extracts inhibits the reaction [Oxaliplatin results in increased expression of NFE2L2 protein] (PMID 30254294)
- [Oxaliplatin co-treated with Topotecan] results in decreased expression of NFIA mRNA (PMID 25729387)
- [Oxaliplatin co-treated with Topotecan] results in increased expression of NFIB mRNA (PMID 25729387)
- naringin inhibits the reaction [Oxaliplatin results in increased expression of NFKB1 mRNA] (PMID 38037725)
- [Oxaliplatin co-treated with Topotecan] results in increased expression of NFKBIA mRNA (PMID 25729387)
- [Oxaliplatin co-treated with Topotecan] results in increased expression of NFKBID mRNA (PMID 25729387)
- [Oxaliplatin co-treated with Topotecan] results in increased expression of NFKBIZ mRNA (PMID 25729387)
- [Oxaliplatin co-treated with Topotecan] results in decreased expression of NFYB mRNA (PMID 25729387)
- [Oxaliplatin co-treated with Topotecan] results in increased expression of NHERF4 mRNA (PMID 25729387)
- [Oxaliplatin co-treated with Topotecan] results in increased expression of NID1 mRNA (PMID 25729387)
- [Oxaliplatin co-treated with Topotecan] results in decreased expression of NIN mRNA (PMID 25729387)
- [Oxaliplatin co-treated with Topotecan] results in increased expression of NINJ1 mRNA (PMID 25729387)
- [Oxaliplatin co-treated with Topotecan] results in increased expression of NIPAL2 mRNA (PMID 25729387)
- [Oxaliplatin co-treated with Topotecan] results in decreased expression of NIPBL mRNA (PMID 25729387)
- [Oxaliplatin co-treated with Topotecan] results in decreased expression of NLN mRNA (PMID 25729387)
- [Oxaliplatin co-treated with Topotecan] results in decreased expression of NME7 mRNA (PMID 25729387)
- [Oxaliplatin co-treated with Topotecan] results in decreased expression of NMNAT3 mRNA (PMID 25729387)
- [Oxaliplatin co-treated with Topotecan] results in decreased expression of NMRAL1 mRNA (PMID 25729387)
- [Oxaliplatin co-treated with Topotecan] results in increased expression of NOL3 mRNA (PMID 25729387)
- [Oxaliplatin co-treated with Topotecan] results in decreased expression of NOLC1 mRNA (PMID 25729387)
- naringin inhibits the reaction [Oxaliplatin results in increased expression of NOS2 mRNA] (PMID 38037725)
- [Oxaliplatin co-treated with Topotecan] results in decreased expression of NOTCH2 mRNA (PMID 25729387)
- [Oxaliplatin co-treated with Topotecan] results in increased expression of NPDC1 mRNA (PMID 25729387)
- [Oxaliplatin co-treated with Topotecan] results in decreased expression of NPM1 mRNA (PMID 25729387)
- [Oxaliplatin co-treated with Topotecan] results in increased expression of NPY mRNA (PMID 25729387)
- [Oxaliplatin co-treated with Topotecan] results in increased expression of NQO2 mRNA (PMID 25729387)
- [Oxaliplatin co-treated with Topotecan] results in increased expression of NR1D2 mRNA (PMID 25729387)
- [Oxaliplatin co-treated with Topotecan] results in increased expression of NR1H3 mRNA (PMID 25729387)
- [Oxaliplatin co-treated with Topotecan] results in decreased expression of NR2C1 mRNA (PMID 25729387)
- [Oxaliplatin co-treated with Topotecan] results in decreased expression of NR3C1 mRNA (PMID 25729387)
- [Oxaliplatin co-treated with Topotecan] results in increased expression of NR4A1 mRNA (PMID 25729387)
- [Oxaliplatin co-treated with Topotecan] results in increased expression of NREP mRNA (PMID 25729387)
- [Oxaliplatin co-treated with Topotecan] results in decreased expression of NRF1 mRNA (PMID 25729387)
- [Oxaliplatin co-treated with Topotecan] results in decreased expression of NRG1 mRNA (PMID 25729387)
- [Oxaliplatin co-treated with Topotecan] results in increased expression of NRGN mRNA (PMID 25729387)
- [Oxaliplatin co-treated with Topotecan] results in decreased expression of NRIP1 mRNA (PMID 25729387)
- [Oxaliplatin co-treated with Topotecan] results in decreased expression of NRP1 mRNA (PMID 25729387)
- [Oxaliplatin co-treated with Topotecan] results in increased expression of NRTN mRNA (PMID 25729387)
- [Oxaliplatin co-treated with Topotecan] results in decreased expression of NSD1 mRNA (PMID 25729387)
- [Oxaliplatin co-treated with Topotecan] results in decreased expression of NSD2 mRNA (PMID 25729387)
- [Oxaliplatin co-treated with Topotecan] results in decreased expression of NSD3 mRNA (PMID 25729387)
- [Oxaliplatin co-treated with Topotecan] results in decreased expression of NSF mRNA (PMID 25729387)
- [Oxaliplatin co-treated with Topotecan] results in increased expression of NSG1 mRNA (PMID 25729387)
- [Oxaliplatin co-treated with Topotecan] results in decreased expression of NSMCE2 mRNA (PMID 25729387)
- [Oxaliplatin co-treated with Topotecan] results in decreased expression of NSMCE3 mRNA (PMID 25729387)
- [Oxaliplatin co-treated with Topotecan] results in decreased expression of NSMCE4A mRNA (PMID 25729387)
- [Oxaliplatin co-treated with Topotecan] results in decreased expression of NT5DC1 mRNA (PMID 25729387)
- [Oxaliplatin co-treated with Topotecan] results in decreased expression of NT5DC2 mRNA (PMID 25729387)
- [Oxaliplatin co-treated with Topotecan] results in increased expression of NUAK2 mRNA (PMID 25729387)
- [Oxaliplatin co-treated with Topotecan] results in increased expression of NUBP2 mRNA (PMID 25729387)
- [Oxaliplatin co-treated with Topotecan] results in decreased expression of NUCKS1 mRNA (PMID 25729387)
- [Oxaliplatin co-treated with Topotecan] results in decreased expression of NUDCD2 mRNA (PMID 25729387)
- [Oxaliplatin co-treated with Topotecan] results in decreased expression of NUDT2 mRNA (PMID 25729387)
- [Oxaliplatin co-treated with Topotecan] results in decreased expression of NUDT21 mRNA (PMID 25729387)
- [Oxaliplatin co-treated with Topotecan] results in decreased expression of NUDT5 mRNA (PMID 25729387)
- [Oxaliplatin co-treated with Topotecan] results in decreased expression of NUF2 mRNA (PMID 25729387)
- [Oxaliplatin co-treated with Topotecan] results in decreased expression of NUMB mRNA (PMID 25729387)
- [Oxaliplatin co-treated with Topotecan] results in decreased expression of NUP133 mRNA (PMID 25729387)
- [Oxaliplatin co-treated with Topotecan] results in decreased expression of NUP155 mRNA (PMID 25729387)
- [Oxaliplatin co-treated with Topotecan] results in decreased expression of NUP160 mRNA (PMID 25729387)
- [Oxaliplatin co-treated with Topotecan] results in decreased expression of NUP210 mRNA (PMID 25729387)
- [Oxaliplatin co-treated with Topotecan] results in decreased expression of NUP35 mRNA (PMID 25729387)
- [Oxaliplatin co-treated with Topotecan] results in decreased expression of NUP37 mRNA (PMID 25729387)
- [Oxaliplatin co-treated with Topotecan] results in decreased expression of NUP43 mRNA (PMID 25729387)
- [Oxaliplatin co-treated with Topotecan] results in decreased expression of NUP50 mRNA (PMID 25729387)
- [Oxaliplatin co-treated with Topotecan] results in decreased expression of NUP58 mRNA (PMID 25729387)
- [Oxaliplatin co-treated with Topotecan] results in increased expression of NUP62CL mRNA (PMID 25729387)
- [Oxaliplatin co-treated with Topotecan] results in decreased expression of NUP85 mRNA (PMID 25729387)
- [Oxaliplatin co-treated with Topotecan] results in decreased expression of NUP93 mRNA (PMID 25729387)
- [Oxaliplatin co-treated with Topotecan] results in decreased expression of NUPR2 mRNA (PMID 25729387)
- [Oxaliplatin co-treated with Topotecan] results in decreased expression of NUSAP1 mRNA (PMID 25729387)
- [Oxaliplatin co-treated with Topotecan] results in increased expression of NXN mRNA (PMID 25729387)
- [Oxaliplatin co-treated with Topotecan] results in decreased expression of NXPE3 mRNA (PMID 25729387)
- [Oxaliplatin co-treated with Topotecan] results in decreased expression of NXT1 mRNA (PMID 25729387)
